A KEGG ortholog group

Pathways
- Sphingolipid signaling pathway (map04071)
- Phospholipase D signaling pathway (map04072)
- Fc epsilon RI signaling pathway (map04664)
- Asthma (map05310)

This ortholog is high affinity immunoglobulin epsilon receptor subunit alpha.
KEGG ortholog K08089
Symbol: FCER1A

Genes in model organisms
- Homo sapiens (human): FCER1A
- Mus musculus (house mouse): Fcer1a
- Rattus norvegicus (rat): Fcer1a

Cross-references
- GO: 0019767 0019863

References
- Shimizu A et al. Human and rat mast cell high-affinity immunoglobulin E receptors: characterization of putative alpha-chain gene products. Proc Natl Acad Sci U S A 85:1907-11 (1988) PMID:2964640
